Pathway figure: Ste5, a classical signalling scaffold
Paper: Scaffolds: interaction platforms for cellular signalling circuits. András Zeke, et al. Trends Cell Biol. ;19(8):364-374. PMC3073007, F1
Possible Homo sapiens genes, matched automatically to the figure's text: FAR1

Caption: Ste5, a classical signalling scaffold. (a) Our current view on the scaffolding interactions of the yeast Ste5 protein. Ste4 and Ste18 are the β and γ subunits of the heterotrimeric G-protein with a role in recruiting components of the pathway to the plasma membrane upon pheromone receptor activation. Ste20, Ste11, Ste7 and Fus3 are protein kinases, phosphorylating each other in successive steps (illustrated with green arrows). The Fus3 MAP kinase, as the output of the scaffolded module, phosphorylates substrate targets (such as the cyclin-dependent kinase inhibitor Far1). Other proteins, such as Ste50 and Bem1, have additional regulatory roles in this cascade. (b) The Ste5 signalling scaffold in its PPI network context. Proteins possessing intrinsic enzymatic activity are coloured orange, passive components are gray and the edges of the full 3-graphs that represent scaffolded signalling complexes are drawn with a thick line. These interactions were taken directly from the STRING database (http://string.embl.de), with the following settings: confidence level = 0.90, type: experimental only, maximum interactors = 100. (Some interacting partners are not presented for simplicity.).
